A compound

Properties:
Formula: C28H42N4O6
Exact mass: 530.3104
Mol weight: 530.66

This compound is Kukoamine D.
KEGG compound C17618

Cross-references:
PubChem: 96023962
ChEBI: 81223
J-GLOBAL: J983.926G
